Pathway: carnitine biosynthesis
Organism: Mesorhizobium japonicum (strain LMG 29417 / CECT 9101 / MAFF 303099) (Mesorhizobium loti (strain MAFF 303099))

Class: Amine and polyamine biosynthesis

Member: Probable gamma-butyrobetaine dioxygenase, gene mll1440, UniProt Q98KK0, EC 1.14.11.1
  4-(trimethylamino)butanoate + 2-oxoglutarate + O2 = carnitine + succinate + CO2 [RHEA:24028]
  Cofactors: Fe(2+), L-ascorbate
  Location: Cytoplasm
  Evidence for the pathway: by similarity
